Relations of Homo sapiens ITGA6 in Comparative Toxicogenomics Database, through Pathway Commons
Gene-to-gene relations here were derived automatically, often by joining two papers through a shared chemical. They need not mean that one gene acts on the other.

ITGA6 has its expression controlled by IGF1R [PMID 29330302]; INSR [PMID 29330302]; NOG [PMID 27188386]; PPARA [PMID 19710929]; TGFB1 [PMID 30165855].
ITGA6 is affected by (+)-catechin [PMID 24763279]; (-)-epigallocatechin 3-gallate [PMID 22079256]; 1,1,1-Trichloro-2-(o-chlorophenyl)-2-(p-chlorophenyl)ethane [PMID 22609851]; 17beta-estradiol [PMID 20226447, 24424067, 30165855, 31614463]; 2,3,7,8-tetrachlorodibenzodioxine [PMID 21215274, 23152189, 33387578]; 2,4,6-tribromophenol [PMID 31675489]; 2,4-dibromophenyl 2,4,6-tribromophenyl ether [PMID 31675489]; 3,3',5,5'-tetrabromobisphenol A [PMID 31675489]; 4-hydroxynon-2-enal [PMID 12419474]; 6-bromoindirubin-3'-oxime [PMID 37116855]; Aflatoxin B2 alpha [PMID 30157460]; Arsenic Trioxide [PMID 15894607, 29633893]; Bisphenol B [PMID 34186270]; Copper [PMID 30911355]; Dasatinib [PMID 20579391]; ML-7 [PMID 14691950]; N(alpha)-methyl-L-tryptophan [PMID 31054353]; S-(1,2-dichlorovinyl)-L-cysteine [PMID 35811015]; Tanshinone I [PMID 15849732]; XAV939 [PMID 37116855]; Y-27632 [PMID 14691950]; acrolein [PMID 32699268]; acrylamide [PMID 32763439]; aflatoxin B1 [PMID 22100608, 30157460, 33354967]; all-trans-retinoic acid [PMID 15894607, 16054129, 16140955, 33167477].
ITGA6 is affected by alpha-pinene [PMID 32699268]; arachidonic acid [PMID 16704987]; aristolochic acid A [PMID 33212167]; benzo[a]pyrene [PMID 20064835, 21569818, 27901495, 30157460, 32717239, 34015484]; benzo[a]pyrene diol epoxide I [PMID 19150397, 20382639]; benzo[e]pyrene [PMID 30157460]; benzoates [PMID 29472718]; bis(2-chloroethyl) sulfide [PMID 12880345]; bisphenol A [PMID 24552547, 31675489, 32387340]; bortezomib [PMID 20977926]; butane-2,3-dione [PMID 34031698]; cadmium atom [PMID 22562489]; cadmium dichloride [PMID 12160620]; chelator [PMID 30911355]; cisplatin [PMID 27392435]; clozapine [PMID 34122009]; cobalt dichloride [PMID 19320972]; copper(II) sulfate [PMID 19549813]; cyclosporin A [PMID 27989131]; decabromodiphenyl ether [PMID 31675489]; diazepam [PMID 19114084]; dorsomorphin [PMID 27188386]; doxorubicin [PMID 29803840]; eugenol [PMID 17936526]; folic acid [PMID 16361273].
ITGA6 is affected by fonofos [PMID 22847954]; hydrogen peroxide [PMID 20044591]; ivermectin [PMID 32959892]; lipopolysaccharide [PMID 35811015]; methapyrilene [PMID 30157460]; methotrexate [PMID 17379860]; methylmercury chloride [PMID 23179753, 27188386, 28001369]; mifepristone [PMID 17584828, 19439560]; mono(2-ethylhexyl) phthalate [PMID 36695872]; morusin [PMID 25476160]; ozone [PMID 32699268]; paracetamol [PMID 29067470]; parathion [PMID 22847954]; perfluorooctane-1-sulfonic acid [PMID 32790152]; perfluorooctanoic acid [PMID 32790152]; pirinixic acid [PMID 19710929]; potassium chromate [PMID 22079256]; progesterone [PMID 20226447]; quercetin [PMID 15309432]; ribonucleotide; sodium arsenite [PMID 24431212, 25879800]; sulforaphane [PMID 26833863]; terbufos [PMID 22847954]; tert-butyl hydroperoxide [PMID 12419474]; thiophenes [PMID 16140955].
ITGA6 is affected by trametinib [PMID 37116855]; triacsin C [PMID 16704987]; trichostatin A [PMID 24935251, 26272509, 27188386]; valproic acid [PMID 23179753, 25979313, 29154799, 29501571]; volatile organic compound [PMID 32699268]; vorinostat [PMID 27188386].
ITGA6 is in a complex with ITGB4 [PMID 2649503, 7556090, 10671376, 10711425, 10811835, 11684709 and 4 more].